Organism: Homo sapiens

Regulation collected from pathway and interaction resources:
1. PIGS (GPI-anchor transamidase component PIGS) activates [this gene product] [HINT, SIGNOR; PMID 11483512, 12802054, 26496610]
2. Binding partners, no direction known: EIF3E [HPRD, SPIKE; PMID 16169070]; GRIK5 [HPRD, SPIKE; PMID 16169070]; PIGK [BioGRID, HINT, HPRD, IntAct, SPIKE; PMID 10793132, 11483512, 33961781, 35165458, 35551457, 37684232, 12052837, 16189514]; PIGT [BioGRID, HINT, HPRD, IntAct; PMID 11483512, 33961781, 35165458, 35551457, 37684232]; PIGU [HINT, HPRD; PMID 35165458, 35551457, 37684232, 14660601]; PIN1 [HPRD, SPIKE; PMID 16169070, 16713569]; PRR13 [HPRD, SPIKE; PMID 16169070]

Intercellular roles and location: intracellular, transmembrane

Target: GPAA1
Identifier: O43292
Protein name: GPI-anchor transamidase component GPAA1